Dhawan2019 - Endogenous miRNA sponges mediate the generation of oscillatory dynamics for a non-coding RNA network (BioModels BIOMD0000000841)

Publication: PMID 30385313
Annotated as: NCIT:C25966

This is a delay differential equation model showing how non-coding RNA, acting as microRNA (miRNA) sponges in a conserved RNA-transcription factor feedback motif, can five rise to oscillatory behaviour.
Publication: Endogenous miRNA sponges mediate the generation of oscillatory dynamics for a non-coding RNA network. | Dhawan A, Harris AL, Buffa FM, Scott JG | Journal of theoretical biology , 11/ 2019 , Volume 481 , pages: 54-60 , PubMed ID: 30385313 | Department of Oncology, University of Oxford, Oxford, United Kingdom. | Oscillations are crucial to the normal function of living organisms, across a wide variety of biological processes. In eukaryotes, oscillatory dynamics are thought to arise from interactions at the protein and RNA levels; however, the role of non-coding RNA in regulating these dynamics remains understudied. In this work, we show how non-coding RNA acting as microRNA (miRNA) sponges in a conserved miRNA - transcription factor feedback motif, can give rise to oscillatory behaviour, and how to test for this experimentally. Control of these non-coding RNA can dynamically create oscillations or stability, and we show how this behaviour predisposes to oscillations in the stochastic limit. These results, supported by emerging evidence for the role of miRNA sponges in development, point towards key roles of different species of miRNA sponges, such as circular RNA, potentially in the maintenance of yet unexplained oscillatory behaviour. These results help to provide a paradigm for understanding functional differences between the many redundant, but distinct RNA species thought to act as miRNA sponges in nature, such as long non-coding RNA, pseudogenes, competing mRNA, circular RNA, and3' UTRs.

Compartments: compartment (size 1) CL:0000000

Species
- C: initial 0; NCIT:C25966
- M: initial 0; NCIT:C25966
- F: initial 0; NCIT:C813
- P: initial 0; NCIT:C17207

Reactions
1. Sponge_Production_Basal: (nothing) => C
   rate = compartment * Constant_flux__irreversible(alpha_C)
   NCIT:C17208
2. miRNA_Production_Basal: (nothing) => M
   rate = compartment * Constant_flux__irreversible(alpha_M)
   NCIT:C17208
3. TF_mRNA_Production_Basal: (nothing) => F
   rate = compartment * Constant_flux__irreversible(alpha_F)
   NCIT:C17208
4. Sponge_Degradation: C => (nothing)
   rate = compartment * delta_C * C
5. miRNA_Degradation: M => (nothing)
   rate = compartment * delta_M * M
6. TF_mRNA_Degradation: F => (nothing)
   rate = compartment * delta_F * F
7. Sponge_Inhibition_miRNA: M + C => (nothing)
   rate = compartment * k_CM * M * C
   NCIT:C42791
8. TF_mRNA_Inhibition_miRNA: M + F => (nothing)
   rate = compartment * k_MF * M * F
   NCIT:C42791
9. miRNA_Activation_Transcription_Factor: (nothing) => M
   modifier: P
   rate = compartment * Function_for_miRNA_Activation_Transcription_Factor(beta_FM, gamma_FM, delay(P, tau1), n)
   NCIT:C17208
10. TF_Protein_Degradation: P => (nothing)
   rate = compartment * delta_P * P
11. TF_Protein_Translation: (nothing) => P
   modifier: F
   rate = compartment * Function_for_TF_Protein_Translation(k_P, delay(F, tau2))
   GO:0006412

Functions
- Constant_flux__irreversible(v) = v
- Function_for_miRNA_Activation_Transcription_Factor(beta_FM, gamma_FM, P, n) = beta_FM / ((gamma_FM / P)^n + 1)
- Function_for_TF_Protein_Translation(k_P, F) = k_P * F

Parameters
alpha_C = 1; delta_C = 0.01; alpha_F = 1; delta_F = 0.1; alpha_M = 1; delta_M = 1; k_P = 10; delta_P = 0.1; k_CM = 10; k_MF = 0.1; beta_FM = 200; gamma_FM = 100
n = 8; tau1 = 0.5; tau2 = 0.5